Keratosis Follicularis Spinulosa Decalvans, X-Linked
Organism: Homo sapiens
Source: DisGeNet, disease

Members (2):
MBTPS2, SAT1